Pathway figure: 5-FU enhances resistance of BC cells to 5-FU by regulating GRP78/lncRNA MIAT/AKT pathway through inducing ER stress
Paper: Endoplasmic reticulum stress confers 5-fluorouracil resistance in breast cancer cell via the GRP78/OCT4/lncRNA MIAT/AKT pathway. Xiaoli Yao, et al. Am J Cancer Res. 2020;10(3):838-855. PMC7136914, F7
Text mining of the figure suggests these Homo sapiens genes: HSPA5, AKT2, AKT3, AKT1, MIAT

Caption: 5-FU enhances resistance of BC cells to 5-FU by regulating GRP78/lncRNA MIAT/AKT pathway through inducing ER stress. After BC cells were treated with 5-FU, the expression of GRP78 was elevated through ER stress, thereby increasing the expression of OCT4. Upregulation of OCT4 increased the expression of AKT through increasing lncRNA MIAT, thereby inducing resistance in BC cells to 5-FU.
